Ortholog: microRNA 625
KEGG ortholog K17381
Symbol: MIR625

Pathways
MicroRNAs in cancer (map05206)

Genes in model organisms
Homo sapiens (human): MIR625
